MNXR136084: 3 5 cyclic nucleotide phosphodiesterase

Reaction: 2 H(+) (MNXM1) + dAMP (MNXM432) = 3',5'-cyclic dAMP (MNXM9931) + H2O (WATER)
Mass and charge balanced.
EC numbers: 3.1.4.17 (3',5'-cyclic-nucleotide phosphodiesterase)

The same reaction in each source database:
- BiGG PDE2 (3 5 cyclic nucleotide phosphodiesterase): DAMP C10H12N5O6P + H+ = H2O H2O + 3  5  Cyclic dAMP C10H11N5O5P
- ModelSEED rxn09561 (3',5'-cyclic-nucleotide phosphodiesterase 2; PDE2_2): H2O + 3',5'-Cyclic dAMP = H+ + dAMP
